Automatic matches of the figure's words to Homo sapiens gene names (unchecked): GNPNAT1, UAP1, OGT
Automatic matches of the figure's words to Mus musculus gene names (unchecked): Gnpnat1, Uap1, Ogt

Caption: Approximately 2–5% of cellular glucose enters the HBP to generate the end product UDP-GlcNAc. Glutamine:fructose-6-phosphate amidotransferase (GFAT) is the rate-limiting enzyme for the HBP. O-GlcNAc transferase (OGT) adds UDP-GlcNAc to target protein serine and threonine residues, and O-GlcNAcase (OGA) removes O-GlcNAc from O-GlcNAcylated proteins. The balance between the enzyme activities of phosphofructokinase (PFK) and GFAT through regulating GFAT may be crucial to direct the pathways. G6P glucose 6-phosphate, F6P fructose 6-phosphate, FBP fructose 1,6-phosphate, GlcN6P glucosamine-6-phosphate, GlcNAc6P N-acetylglucosamine-6-phosphate, GlcNAc1P N-acetylglucosamine-1-phosphate, GAT acetyl-CoA:D-glucosamine-6-phosphate N-acetyltransferase, AGM phosphor-N-acetylglucosamine mutase, AGX1 UDP-GlcNAc pyrophosphorylase, GNK GlcNAc kinase. The graph was created with BioRender.com.
Paper: Interplays of glucose metabolism and KRAS mutation in pancreatic ductal adenocarcinoma. Yu-Huei Liu, et al. Cell Death Dis. 2022 Sep;13(9):817. PMC9508091, F2
Pathway figure: Interplays of glucose metabolism and KRAS mutation in pancreatic ductal adenocarcinoma
